Caption: Development of paclitaxel‐related drugs from green manufacture to oxetane motif utilisation and taxane derivatives discovery. (A) Elucidation of biological synthesis pathway promotes sustainable paclitaxel production via heterologous expression in chassis such as plants, yeast and bacteria. (B) Catalytic versatility of enzymes, as exemplified by Taxane Oxetanase (TOT) and Taxadiene 5α‐hydroxylase (T5αH), and the substrate promiscuity, as demonstrated by diverse taxane ring systems where nomenclature reflects the number of carbons in the taxane skeleton rings (e.g., a 6/8/6 ring system indicates a skeleton composed of three rings with 6, 8 and 6 carbon atoms, respectively), jointly facilitate the discovery of novel taxane derivatives. (C) Oxetane motif plays a crucial role in creating novel drug candidates with diverse properties and potential therapeutic applications. (1) geranylgeranyl diphosphate, (2) taxadiene, (3) taxadiene‐5α‐ol, (4) baccatin III, (5) orlistat, (6) fenebrutinib, (7) crenolanib, (8) ziresovir, (9) lanraplenib, (10) GDC‐0349, (11) PF‐06821497, (12) danuglipron, (13) taxadiene hexa‐acetate, (14) baccatin I, (15) 1‐dehydroxybaccatin IV, (16) 5(12)‐oxa‐3(11)‐cyclotaxane and (17‒18) new di‐oxidised taxadiene varieties
Paper: Paclitaxel biological synthesis promotes the innovation of anti‐cancer drugs. Xiaolin Zhang, et al. Clin Transl Med. 2025 Feb;15(2). PMC11807760, F1
Pathway figure: Development of paclitaxel‐related drugs from green manufacture to oxetane motif utilisation and taxane derivatives discovery
